SPTLC3, serine palmitoyltransferase, long chain base subunit 3 (Homo sapiens)
============================================================

Lipid-related gene in the LIPID MAPS Proteome Database (LMP012382). Gene ID 55304. UniProt Q9NUV7.

Synonyms: LCB3; SPT3; LCB2B; hLCB2b; SPTLC2L; C20orf38; dJ718P11; dJ718P11.1;
Map Location: 20p12.1
EC Number: 2.3.1.50
Summary: The SPTLC3 gene encodes an isoform of the third subunit of serine palmitoyltransferase (SPT; EC 2.3.1.50), which catalyzes the rate-limiting step of the de novo synthesis of sphingolipids (Hornemann et al., 2006 [PubMed 17023427]). SPT contains 2 main subunits: the common SPTLC1 subunit (MIM 605712) and either SPTLC2 (MIM 605713) or its isoform SPTLC2L (SPTLC3), depending on the tissue in which biosynthesis occurs (Hornemann et al., 2006 [PubMed 17023427]). There are also 2 highly related isoforms of a third subunit, SSSPTA (MIM 613540) and SSSPTB (MIM 610412), that confer acyl-CoA preference of the SPT enzyme and are essential for maximal enzyme activity (Han et al., 2009 [PubMed 19416851]).[supplied by OMIM, Nov 2010]
Catalytic Activity: Palmitoyl-CoA + L-serine = CoA + 3-dehydro-D- sphinganine + CO(2). {ECO:0000269 PubMed:17023427, ECO:0000269 PubMed:19416851}.
Cofactor: Name=pyridoxal 5'-phosphate; Xref=ChEBI:CHEBI:597326; Evidence= ;
Function: Serine palmitoyltransferase (SPT). The heterodimer formed with LCB1/SPTLC1 constitutes the catalytic core. The composition of the serine palmitoyltransferase (SPT) complex determines the substrate preference. The SPTLC1-SPTLC3-SPTSSA isozyme uses both C14-CoA and C16-CoA as substrates, while the SPTLC1-SPTLC3-SPTSSB has the ability to use a broader range of acyl-CoAs without apparent preference
Pathway: Lipid metabolism; sphingolipid metabolism.
Similarity: Belongs to the class-II pyridoxal-phosphate-dependent aminotransferase family
Subcellular Location: Endoplasmic reticulum membrane {ECO:0000250}; Single-pass membrane protein
Subunit: Heterodimer with SPTLC1. Component of the serine palmitoyltransferase (SPT) complex, composed of LCB1/SPTLC1, LCB2 (SPTLC2 or SPTLC3) and ssPT (SPTSSA and SPTSSB)
Tissue Specificity: Expressed in most tissues, except peripheral blood cells and bone marrow, with highest levels in heart, kidney, liver, uterus and skin
KEGG pathways: Ceramide biosynthesis; Metabolic pathways; Sphingolipid metabolism; Sphingosine biosynthesis
Reactome pathways: Metabolism; Metabolism of lipids and lipoproteins; Sphingolipid de novo biosynthesis; Sphingolipid metabolism
GO function: pyridoxal phosphate binding (IEA); serine C-palmitoyltransferase activity (IDA)
GO process: small molecule metabolic process (TAS); sphingoid biosynthetic process (IDA); sphingolipid biosynthetic process (TAS); sphingolipid metabolic process (TAS)
GO component: endoplasmic reticulum membrane (TAS); integral component of membrane (IEA); serine C-palmitoyltransferase complex (IDA)
Domains: Aminotransferase, class I/classII; Aminotransferase, class-II, pyridoxal-phosphate binding site; Pyridoxal phosphate-dependent transferase; Pyridoxal phosphate-dependent transferase, major region, subdomain 1; Pyridoxal phosphate-dependent transferase, major region, subdomain 2